Pathway figure: Schematic for KSHV-mediated attenuation of HIF1Alpha-mediated repression of DNA replication in hypoxic conditions
Paper: KSHV-encoded vCyclin can modulate HIF1α levels to promote DNA replication in hypoxia. Rajnish Kumar Singh, et al. eLife. 2021;10:e57436. PMC8315796, F7

Caption: A KSHV uninfected cell shows upregulated expression of HIF1α which restricts DNA replication in hypoxic conditions. In KSHV-infected cells, KSHV-encoded LANA and vGPCR promotes upregulated expression of HIF1α through inhibition of its proteosomal degradation or by working on MAPK/P38 pathway, respectively. KSHV-encoded vCyclin, which is also expressed in response to hypoxia, interacts and regulates HIF1α transcriptional activity, as well as degrades it through the lysosomal pathway to balance HIF1α-mediated restriction of DNA replication in hypoxia.
